# (Glc)4
KEGG glycan G08186

Properties:
  Mass: 666.6
  Composition: (Glc)4

Cross-references:
  CCSD
  GlyTouCan: G98044DT
  JCGGDB: JCGG-STR026565
